MNXR103033: Phospholipase D (18:1(9Z)/18:1(9Z))

Reaction: 1,2-di-(9Z)-octadecenoyl-sn-glycerol 3-phosphate (MNXM145676) + ethanolamine (MNXM218) = Phosphatidylethanolamine (18:1(9Z)/18:1(9Z)) (MNXM737426) + H2O (WATER)
Not balanced or not checked.
Compounds:
- 1,2-di-(9Z)-octadecenoyl-sn-glycerol 3-phosphate (MNXM145676; biggM:pa1819Z1819Z)
- ethanolamine (MNXM218; chebi:57603), C2H8NO, charge 1, SMILES [NH3+]CCO
- Phosphatidylethanolamine (18:1(9Z)/18:1(9Z)) (MNXM737426; biggM:pe1819Z1819Z)
- H2O (WATER; mnx:WATER), H2O, charge 0, SMILES [H]O[H]

The same reaction in each source database:
- BiGG PLPSD1819Z1819Z (Phospholipase D (18:1(9Z)/18:1(9Z))): Ethanolamine + H+ + 1,2-di-(9Z)-octadecenoyl-sn-glycerol 3-phosphate = H2O H2O + Phosphatidylethanolamine (18:1(9Z)/18:1(9Z))
